catecholamine biosynthesis (BRENDA pathway; reactions matched in BKMS-react)

- histidine decarboxylase (EC 4.1.1.22) [Homo sapiens HDC; Mus musculus Hdc]; tyrosine decarboxylase (EC 4.1.1.25) [Arabidopsis thaliana TYRDC]; aromatic-L-amino-acid decarboxylase (EC 4.1.1.28) [Homo sapiens DDC; Mus musculus Ddc]; phenylalanine decarboxylase (EC 4.1.1.53): L-dopa = dopamine + CO2
   note: natural substrates
   ids: KEGG R02080; MetaCyc RXN66-221; SABIO-RK 2090; BRENDA BR287
- dopamine beta-monooxygenase (EC 1.14.17.1) [Homo sapiens DBH; Mus musculus Dbh]: dopamine + 2 ascorbate + O2 = noradrenaline + 2 monodehydroascorbate + H2O
   note: natural substrates
   ids: KEGG R02535; MetaCyc DOPAMINE-BETA-MONOOXYGENASE-RXN; BRENDA BR40401
- phenylethanolamine N-methyltransferase (EC 2.1.1.28) [Homo sapiens PNMT; Mus musculus Pnmt]: norepinephrine + S-adenosyl-L-methionine = epinephrine + S-adenosyl-L-homocysteine
   note: natural substrates
   ids: KEGG R02533; MetaCyc RXN66-241; BRENDA BS356026
- tyrosine 3-monooxygenase (EC 1.14.16.2) [Homo sapiens TH; Mus musculus Th]: L-Tyrosine + Tetrahydropteridine + Oxygen <=> 3,4-Dihydroxy-L-phenylalanine + 4a-Hydroxy-5,6,7,8-tetrahydropteridine
   note: natural substrates
   ids: BRENDA BR40405
Gene names in square brackets are Swiss-Prot proteins with that EC number.